GORASP1 (Homo sapiens): relations recorded in Comparative Toxicogenomics Database
This database curates links between chemicals and genes. Its gene-to-gene pairs are inferred by rule, often only because both genes are linked to the same chemical, so the cited papers may not show a direct effect.

GORASP1 has its expression controlled by INS [PMID 28628672].
GORASP1 is affected by 3-isobutyl-1-methyl-7H-xanthine [PMID 28628672]; CGP 52608 [PMID 28238834]; FR900359 [PMID 37730182]; N(alpha)-methyl-L-tryptophan [PMID 31054353]; Selenium [PMID 19244175]; aflatoxin B1 [PMID 27153756]; aristolochic acid A [PMID 33212167]; bisphenol F [PMID 28628672]; cadmium dichloride [PMID 25596134]; caffeine [PMID 35688186]; chloroacetaldehyde [PMID 25596134]; cisplatin [PMID 25596134]; coumarin [PMID 35688186]; cyclosporin A [PMID 25596134]; dexamethasone [PMID 28628672]; dioxygen [PMID 25596134]; doxorubicin [PMID 29803840]; indometacin [PMID 28628672]; sodium arsenite [PMID 29319823].
GORASP1 is in a complex with RORA.